Caption: (a) Chemical structure, (b) HOMO and LUMO orbitals, and (c) Fukui index and NPA charge distribution of RBV. (d) Proposed transformation pathway of RBV degradation via the UV/TiO2/H2O2 process.
Paper: Evaluation of degradation performance toward antiviral drug ribavirin using advanced oxidation process and its relations to ecotoxicity evolution. Xiaoping Wu, et al. Sci Total Environ. 2022 Aug 4 ;850:157851-157851. PMC9351291, F4
Pathway figure: Evaluation of degradation performance toward antiviral drug ribavirin using advanced oxidation process and its relations to ecotoxicity evolution
